Organism: Homo sapiens
Source: PhosphoSitePlus regulatory sites

Modified sites with a known effect (5):
- S189 phosphorylation: YSHKGHLsEGLVTKW | domain Pkinase | function: molecular association, regulation; intracellular localization | protein binding: MAPKAPK5 (induced) | PMID 21317288
- S684 phosphorylation: IGIPQFHsPVGSPLK | function: protein stabilization | PMID 20236090
- S688 phosphorylation: QFHSPVGsPLKSIQA | function: protein stabilization | PMID 20236090
- T698 phosphorylation: KSIQATLtPSAMKSS | function: protein stabilization | PMID 20236090
- S705 phosphorylation: TPSAMKSsPQIPHQT | function: protein stabilization | PMID 20236090

Protein: MAPK6 (mitogen-activated protein kinase 6)
Protein type: EC 2.7.11.24; KINASE; Kinase, protein; Protein kinase, CMGC; Protein kinase, Ser/Thr (non-receptor)
UniProt: Q16659
